MNXR174845: ATP phosphohydrolase (disaccharide-importing)

Reaction: H(+) (MNXM1) [side 1] + ADP (MNXM40333) [side 1] + XLFG xyloglucan oligosaccharide (MNXM89194) [side 1] + phosphate (MNXM9) [side 1] = ATP (MNXM3) [side 1] + XLFG xyloglucan oligosaccharide (MNXM89194) [side 2] + H2O (WATER) [side 1]
Mass and charge balanced. Transport between compartments.
Compounds:
- H(+) (MNXM1; mnx:PROTON), H, charge 1, SMILES [H+]
- ADP (MNXM40333; chebi:456216), C10H12N5O10P2, charge -3, SMILES NC1=NC=NC2=C1N=CN2[C@@H]1O[C@H](COP(=O)([O-])OP(=O)([O-])[O-])[C@@H](O)[C@H]1O
- XLFG xyloglucan oligosaccharide (MNXM89194; metacycM:CPD-13417), C57H96O47, charge 0, SMILES C[C@H]1O[C@@H](O[C@H]2[C@H](O[C@H]3[C@@H](OC[C@H]4O[C@@H](O[C@H]5[C@H](O)[C@@H](O)C(O)O[C@@H]5CO)[C@H](O)[C@@H](O)[C@@H]4O[C@@H]4O[C@H](CO[C@H]5OC[C@@H](O)[C@H](O)[C@H]5O[C@@H]5O[C@H](CO)[C@H](O)[C@H](O)[C@H]5O)[C@@H](O[C@@H]5O[C@H](CO[C@H]6OC[C@@H](O)[C@H](O)[C@H]6O)[C@@H](O)[C@H](O)[C@H]5O)[C@H](O)[C@H]4O)OC[C@@H](O)[C@@H]3O)O[C@H](CO)[C@H](O)[C@@H]2O)[C@H](O)[C@@H](O)[C@H]1O
- phosphate (MNXM9; chebi:43474), HO4P, charge -2, SMILES [H]OP(=O)([O-])[O-]
- ATP (MNXM3; chebi:30616), C10H12N5O13P3, charge -4, SMILES NC1=NC=NC2=C1N=CN2[C@@H]1O[C@H](COP(=O)([O-])OP(=O)([O-])OP(=O)([O-])[O-])[C@@H](O)[C@H]1O
- H2O (WATER; mnx:WATER), H2O, charge 0, SMILES [H]O[H]
EC numbers: 3.6.3.18 (Transferred entry: 7.5.2.2)

The same reaction in each source database:
- ModelSEED rxn18526 (ATP phosphohydrolase (disaccharide-importing); 3.6.3.18-RXN.ce.metaexp.CPD-13417_CPD-13417; oligosaccharide-transporting ATPase): H2O [inside] + ATP [inside] + XLFG xyloglucan oligosaccharide [outside] = ADP [inside] + Phosphate [inside] + H+ [inside] + XLFG xyloglucan oligosaccharide [inside]
